Caption: Biosynthesis of lipopolysaccharides in Gram-negative bacteria by the polymerase-dependent pathway. Many steps of the complex sequences and controls in the biosynthesis of LPS in Gram-negative bacteria are similar to those in mammalian glycoprotein biosynthesis. The inner membrane serves as the site of glycan biosynthesis, and the membrane-bound acceptor is undecaprenol-phosphate (P-Und) having 11 isoprenyl units, which is less than those found in eukaryotic Dol. Nucleotide sugars are synthesized in the cytosol and used for most glycosylation reactions. As in the N-glycan biosynthesis, the first sugar is transferred as sugar-phosphate by membrane-bound WecA to synthesize GalNAc/GlcNAc-PP-Und. This step can also be blocked by tunicamycin. It is possible that a 4-epimerase is involved. Subsequently, sugars are added individually to form the repeating unit of the O antigen. The glycosyltransferases that transfer sugars from nucleotide sugars usually have a high specificity for their donor and acceptor substrates and are associated with the membrane. After Wzx transports the repeating units to the periplasm, they are polymerized by Wzy by addition of repeating units to the reducing end of the growing polysaccharide linked to PP-Dol. The O antigen can be further processed and modified to form completed O antigens and the biosynthesis is usually terminated with Wzz. The O polysaccharide is then transferred to a sugar of the core oligosaccharide linked to lipid A by a ligase, forming the LPS, which is exported to the outer membrane by the Lpt complex. The O antigenic polysaccharide is then exposed to the environment on the outer membrane. Although many bacterial enzymes involved in LPS synthesis have been cloned, the individual steps of LPS synthesis are not well understood, mainly because of the major challenge to find the appropriate enzyme substrates and conditions to assay enzymes. The example shows the biosynthesis of the E. coli O104 antigen. The repeating unit tetrasaccharide contains the cancer-associated T antigen (Galβ1-3GalNAc), as well as the sialyl-T antigen (sialylα2-3Galβ1-3GalNAc). The WbwA sialyltransferase and the WbwB Gal-transferase remain to be characterized.
Paper: Crossroads between Bacterial and Mammalian Glycosyltransferases. Inka Brockhausen. Front Immunol. 2014;5:492. PMC4202792, F2
Pathway figure: Biosynthesis of lipopolysaccharides in Gram-negative bacteria by the polymerase-dependent pathway
